Organism: Desulfovibrionales
Source: RegPrecise 3
Regulator type: Transcription factor
Regulation mode: activator
Genomes: Desulfovibrio desulfuricans G20 (1 genes); Desulfovibrio vulgaris Hildenborough (1 genes); Desulfovibrio vulgaris str. Miyazaki F (1 genes); Desulfohalobium retbaense DSM 5692 (1 genes); Desulfomicrobium baculatum DSM 4028 (1 genes); Desulfovibrio salexigens DSM 2638 (1 genes); Desulfovibrio magneticus RS-1 (1 genes)
Most common sites: CGGTTTGATTTATGTCCA, TGGTTTGATTTTTGACCA, TGGTTTGTTTTTTTACCA, TGGTTGGTTTACATTCCA, TGGCATGTTTTAGGACCA, TGGTCTGAAAACTTTCCA

Regulated gene orthologs, most conserved first:
- ald (Alanine dehydrogenase (EC 1.4.1.1)): 7 of 7 genomes (Dde_1553, DVU0571, DvMF_2154, Dret_1485, Dbac_3071, Desal_3303, DMR_45640)

Regulog: DVU0569 - Desulfovibrionales
Biological process: Amino acid metabolism
Regulator family: Fis
